MNXR190428: 2-phospho-L-lactate synthase

Reaction: GDP + H(+) + (2S)-2-phospholactate = GTP + (S)-lactate
Mass and charge balanced.

The same reaction in each source database:
- BiGG 2PLS (2-phospho-L-lactate synthase): GDP C10H12N5O11P2 + H+ + 2-phospho-L-lactate = GTP C10H12N5O14P3 + L-Lactate
- ModelSEED rxn10420 (2-phospho-L-lactate synthase; 2PLS): GTP + L-Lactate = GDP + H+ + 2-phospho-L-lactate
- ModelSEED rxn24595 (RXN-8076.c): GTP + L-Lactate = GDP + H+ + (2S)-2-phospholactate
